MNXR155313: Chloramphenicol extrusion via ABC system

Reaction: H(+) (MNXM1) [side 1] + ADP (MNXM40333) [side 1] + chloramphenicol (MNXM736341) [side 2] + phosphate (MNXM9) [side 1] = ATP (MNXM3) [side 1] + chloramphenicol (MNXM736341) [side 1] + H2O (WATER) [side 1]
Mass and charge balanced. Transport between compartments.
Compounds:
- H(+) (MNXM1; mnx:PROTON), H, charge 1, SMILES [H+]
- ADP (MNXM40333; chebi:456216), C10H12N5O10P2, charge -3, SMILES NC1=NC=NC2=C1N=CN2[C@@H]1O[C@H](COP(=O)([O-])OP(=O)([O-])[O-])[C@@H](O)[C@H]1O
- chloramphenicol (MNXM736341; chebi:17698), C11H12Cl2N2O5, charge 0, SMILES O=C(N[C@H](CO)[C@H](O)C1=CC=C([N+](=O)[O-])C=C1)C(Cl)Cl
- phosphate (MNXM9; chebi:43474), HO4P, charge -2, SMILES [H]OP(=O)([O-])[O-]
- ATP (MNXM3; chebi:30616), C10H12N5O13P3, charge -4, SMILES NC1=NC=NC2=C1N=CN2[C@@H]1O[C@H](COP(=O)([O-])OP(=O)([O-])OP(=O)([O-])[O-])[C@@H](O)[C@H]1O
- H2O (WATER; mnx:WATER), H2O, charge 0, SMILES [H]O[H]

The same reaction in each source database:
- BiGG CMtexabc (Chloramphenicol extrusion via ABC system): ADP C10H12N5O10P2 [cytosol] + H+ [cytosol] + Phosphate [cytosol] + Chloramphenicol [extracellular] = ATP C10H12N5O13P3 [cytosol] + H2O H2O [cytosol] + Chloramphenicol [cytosol]
